The Pnictogen-bonded Compound Channel (PBCC) Family (TC 1.D.110)
============================================================

Transporter Classification Database family. Class 1: Channels/Pores; subclass 1.D: Non-Ribosomally Synthesized Channels.

The Pnictogen-bonded Compound Channel (PBCC) Family

Lee et al. 2019 introduced transmembrane anion transport with pnictogen-bonding compounds and compared their characteristics with chalcogen- and halogen-bonding analogues. Tellurium-centered chalcogen bonds are at least as active as antimony-centered pnictogen bonds, whereas iodine-centered halogen bonds are 3 orders of magnitude less active. Irregular voltage-dependent single-channel currents, high gating charges, and efficient dye leakage support the formation of bulky, membrane-disruptive supramolecular amphiphiles due to strong binding of anions to tris(perfluorophenyl)stibanes. In contrast, the chalcogen-bonding bis(perfluorophenyl)tellanes (TC# 2.B.43) do not cause leakage and excel as carriers with nanomolar activity, with P(Cl-/Na+) = 10.4 for anion/cation selectivity and P(Cl-/NO3-) = 4.5 for anion selectivity. The selectivities are lower with pnictogen-bonding carriers because their membrane-disturbing 3D structures also affect weaker binders ( P(Cl-/Na+) = 2.1, P(Cl-/NO3-) = 2.5). Their 2D structure, directionality, hydrophobicity, and support from proximal anion-pi interactions may contribute to the unique power of chalcogen bonds to transport anions across lipid bilayer membranes (Lee et al. 2019).

A pnictogen is one of the chemical elements in group 15 of the periodic table, the nitrogen family. It consists of the elements nitrogen (N), phosphorus (P), arsenic (As), antimony (Sb) and bismuth (Bi).